Relations of Homo sapiens POMZP3 in Comparative Toxicogenomics Database, through Pathway Commons
This database curates links between chemicals and genes. Its gene-to-gene pairs are inferred by rule, often only because both genes are linked to the same chemical, so the cited papers may not show a direct effect.

POMZP3 is affected by CGP 52608 [PMID 28238834]; Lactic Acid [PMID 30851411]; N(alpha)-methyl-L-tryptophan [PMID 31054353]; aristolochic acid A [PMID 33212167]; benzo[a]pyrene [PMID 32234424]; benzo[a]pyrene diol epoxide I [PMID 19150397]; bisphenol A [PMID 22574217]; cobalt dichloride [PMID 19376846]; copper(II) sulfate [PMID 19549813]; doxorubicin [PMID 29803840]; ethyl methanesulfonate [PMID 23649840]; formaldehyde [PMID 23649840]; methyl methanesulfonate [PMID 23649840]; sunitinib [PMID 31533062]; valproic acid [PMID 19101580].
POMZP3 is in a complex with RORA.